Drug group: Etoposide
KEGG drug group DG00693

Class:
Antineoplastic
DG01529  Topoisomerase inhibitor
DG01527  Topoisomerase II inhibitor

Members:
D00125  Etoposide (JP19/USP/INN)  <JP/US>
D04107  Etoposide phosphate (USAN)  <US>

Comment:
ATC code: L01CB01
